MNXR114889: galactitol-1-phosphate 5-dehydrogenase

Reaction: NADH (MNXM10) + H(+) (MNXM1) + keto-D-tagatose 6-phosphate (MNXM59036) = galactitol 1-phosphate (MNXM731248) + NAD(+) (MNXM8)
Mass and charge balanced.
Compounds:
- NADH (MNXM10; chebi:57945), C21H27N7O14P2, charge -2, SMILES NC(=O)C1=CN([C@@H]2O[C@H](COP(=O)([O-])OP(=O)([O-])OC[C@H]3O[C@@H](N4C=NC5=C4N=CN=C5N)[C@H](O)[C@@H]3O)[C@@H](O)[C@H]2O)C=CC1
- H(+) (MNXM1; mnx:PROTON), H, charge 1, SMILES [H+]
- keto-D-tagatose 6-phosphate (MNXM59036; chebi:134283), C6H11O9P, charge -2, SMILES O=C(CO)[C@@H](O)[C@@H](O)[C@H](O)COP(=O)([O-])[O-]
- galactitol 1-phosphate (MNXM731248; chebi:60083), C6H13O9P, charge -2, SMILES O=P([O-])([O-])OC[C@H](O)[C@@H](O)[C@@H](O)[C@H](O)CO
- NAD(+) (MNXM8; chebi:57540), C21H26N7O14P2, charge -1, SMILES NC(=O)C1=CC=C[N+]([C@@H]2O[C@H](COP(=O)([O-])OP(=O)([O-])OC[C@H]3O[C@@H](N4C=NC5=C4N=CN=C5N)[C@H](O)[C@@H]3O)[C@@H](O)[C@H]2O)=C1
EC numbers: 1.1.1.251 (galactitol-1-phosphate 5-dehydrogenase)

The same reaction in each source database:
- MetaCyc 1.1.1.251-RXN: galactitol 1-phosphate + NAD+ <=> keto-D-tagatose 6-phosphate + NADH + H+
- Rhea 28106: galactitol 1-phosphate + NAD(+) = keto-D-tagatose 6-phosphate + NADH + H(+)
- ModelSEED rxn40606: NAD + Galactitol 1-phosphate = NADH + H+ + keto-D-tagatose 6-phosphate
